Divinylchlorophyll a (cpd08648) in ModelSEED biochemistry

formula C55H70MgN4O5, charge 0, mass 890.0; SMILES C=CC1=C(C)C2=Cc3c(C=C)c(C)c4[n]3[Mg][n]3c(c(C)c5c3=C(C3=NC(=C4)[C@@H](C)[C@@H]3CCC(=O)OC/C=C(\C)CCC[C@H](C)CCC[C@H](C)CCCC(C)C)[C@@H](C(=O)OC)C5=O)=CC1=N2; InChIKey QHTXMWBPPLHPHC-AELXDTJTSA-N

KEGG C11850

Consumed in:
- Divinylchlorophyll a => Divinyl chlorophyllide a (rxn04163)
- 3 H+ + Divinylchlorophyll a <=> Chlorophyll a (rxn04164)